Curated chemical-gene interactions, Comparative Toxicogenomics Database
Organism: Homo sapiens

The compound results in increased secretion of protein:
- IL1B (PMID 27297965)

Interactions in context:
- the compound affects the reaction [hexabromocyclododecane results in increased secretion of IL1B protein] (PMID 27297965)

Effects on cell and tissue processes:
- the compound promotes the reaction [Doxorubicin results in increased positive regulation of cell death], in Mammary Glands, Human, Cell Line, Tumor (PMID 25330770)
- the compound results in increased positive regulation of cell death, in Mammary Glands, Human, Cell Line, Tumor (PMID 25330770)

Compound: 4-(2,3-dihydro-1,4-benzodioxin-6-yl)-2,4-dihydro-5-((5-nitro-2-thiazolyl)thio)-3H-1,2,4-triazol-3-one (MeSH C576038)
